Organism: Homo sapiens
Source: DisGeNet, disease

Members (29):
1. ACE, AOPEP, CAV1, CAV2, CYP2C19, DES, EDN1, HAND2, HCN4, HTR4, KCNA5, KCND3, KCNE2, KCNN3, NEBL, NKX2-5, NOS3, NPPB, PPFIA4, PRRX1, SCN10A, SCN5A, SELE, SH3PXD2A, SOX5, SYNE2, VWF, WNT8A, ZFHX3

Category: Atrial Fibrillation